A KEGG ortholog group

Name of this ortholog: DOMON domain-contaning protein FRRS1L
KEGG ortholog K25381
Symbol: FRRS1L

## Genes in model organisms
* Homo sapiens (human): FRRS1L
* Mus musculus (house mouse): Frrs1l
* Rattus norvegicus (rat): Frrs1l
